Relations of Homo sapiens STOML3 in Comparative Toxicogenomics Database, through Pathway Commons
Gene-to-gene relations here were derived automatically, often by joining two papers through a shared chemical. They need not mean that one gene acts on the other.

STOML3 has its expression controlled by NOG [PMID 27188386].
STOML3 is affected by CGP 52608 [PMID 28238834]; dorsomorphin [PMID 27188386]; methotrexate [PMID 24449571]; phenylmercury acetate [PMID 26272509, 27188386]; valproic acid [PMID 23179753, 25979313, 26272509, 27188386].
STOML3 is in a complex with RORA.